A KEGG BRITE hierarchy (part 6 of 34)

## 1. Oxidoreductase reactions
      R00256 L-Glutamine + H2O  L-Glutamate + Ammonia
    1.4.1.14
      R00093 2 L-Glutamate + NAD+  L-Glutamine + 2-Oxoglutarate + NADH + H+
      R00243 L-Glutamate + NAD+ + H2O  2-Oxoglutarate + Ammonia + NADH + H+
      R00256 L-Glutamine + H2O  L-Glutamate + Ammonia
    1.4.1.15
      R00445 L-Lysine + NAD+  Delta1-Piperideine-2-carboxylate + Ammonia + NADH + H+
      R00145 alpha-Amino acid + H2O + NAD+  2-Oxo acid + Ammonia + NADH + H+
      R00146 alpha-Amino acid + H2O + NADP+  2-Oxo acid + Ammonia + NADPH + H+
    1.4.1.16
      R02755 meso-2,6-Diaminoheptanedioate + NADP+ + H2O  L-2-Amino-6-oxoheptanedioate + Ammonia + NADPH + H+
    1.4.1.17
      R01584 N-Methyl-L-alanine + H2O + NADP+  Pyruvate + Methylamine + NADPH + H+
    1.4.1.18
      R00446 L-Lysine + NAD+ + H2O  L-2-Aminoadipate 6-semialdehyde + NADH + Ammonia + H+
      R02317 (S)-2,3,4,5-Tetrahydropyridine-2-carboxylate + H2O  L-2-Aminoadipate 6-semialdehyde
      R10054 L-Lysine + NAD+  (S)-2,3,4,5-Tetrahydropyridine-2-carboxylate + NADH + H+ + Ammonia
    1.4.1.19
      R00675 L-Tryptophan + NAD+ + H2O  Indolepyruvate + Ammonia + NADH + H+
      R00676 L-Tryptophan + NADP+ + H2O  Indolepyruvate + Ammonia + NADPH + H+
      R00145 alpha-Amino acid + H2O + NAD+  2-Oxo acid + Ammonia + NADH + H+
      R00146 alpha-Amino acid + H2O + NADP+  2-Oxo acid + Ammonia + NADPH + H+
    1.4.1.20
      R00688 L-Phenylalanine + H2O + NAD+  Phenylpyruvate + Ammonia + NADH + H+
      R00145 alpha-Amino acid + H2O + NAD+  2-Oxo acid + Ammonia + NADH + H+
      R00146 alpha-Amino acid + H2O + NADP+  2-Oxo acid + Ammonia + NADPH + H+
      R09830 L-Tyrosine + H2O + NAD+  3-(4-Hydroxyphenyl)pyruvate + Ammonia + NADH + H+
    1.4.1.21
      R07164 L-Aspartate + H2O + NAD+  Oxaloacetate + Ammonia + NADH + H+
      R07165 L-Aspartate + H2O + NADP+  Oxaloacetate + Ammonia + NADPH + H+
      R07407 L-Aspartate + NADP+  Iminoaspartate + NADPH + H+
      R07410 L-Aspartate + NAD+  Iminoaspartate + NADH + H+
      R13023 Iminoaspartate + H2O  Oxaloacetate + Ammonia
    1.4.1.23
      R01434 L-Valine + H2O + NAD+  3-Methyl-2-oxobutanoic acid + Ammonia + NADH + H+
    1.4.1.24
      R08569 2-Amino-3,7-dideoxy-D-threo-hept-6-ulosonic acid + H2O + NAD+  3-Dehydroquinate + Ammonia + NADH + H+
    1.4.1.25
      R11031 5-Guanidino-2-oxopentanoate + NADH + H+ + Ammonia  L-Arginine + NAD+ + H2O
      R11032 5-Guanidino-2-oxopentanoate + NADPH + H+ + Ammonia  L-Arginine + NADP+ + H2O
    1.4.1.26
      R04200 (2R,4S)-2,4-Diaminopentanoate + H2O + NAD+  2-Amino-4-oxopentanoic acid + Ammonia + NADH + H+
    1.4.1.27
      R01221 Glycine + Tetrahydrofolate + NAD+  5,10-Methylenetetrahydrofolate + Ammonia + CO2 + NADH + H+
    1.4.1.28
      R13021 Secondary-alkyl amine + NAD+ + H2O  Ketone + NADH + Ammonia + H+
      R13022 Secondary-alkyl amine + NADP+ + H2O  Ketone + NADPH + Ammonia + H+
    1.4.1.29
      R07410 L-Aspartate + NAD+  Iminoaspartate + NADH + H+
    1.4.1.-
      R02618 3-Sulfino-L-alanine + NAD+ + H2O  3-Sulfinylpyruvate + Ammonia + NADH + H+
      R10012 (2R,3R)-3-Methylornithinyl-N6-lysine + NAD+ + H2O  (2R,3R)-3-Methylglutamyl-5-semialdehyde-N6-lysine + Ammonia + NADH + H+
      R11751 Norcraugsodine + NADPH + H+  Norbelladine + NADP+
  1.4.2 With a cytochrome as acceptor
    1.4.2.1
      R00364 Glycine + H2O + 2 Ferricytochrome c  Glyoxylate + Ammonia + 2 Ferrocytochrome c + 2 H+
    1.4.2.2
      R11175 Nicotine + 2 Ferricytochrome c  N-Methylmyosmine + 2 Ferrocytochrome c + 2 H+
    1.4.2.3
      R10103 Pseudooxynicotine + H2O + 2 Ferricytochrome c  4-Oxo-1-(3-pyridyl)-1-butanone + Methylamine + 2 Ferrocytochrome c + 2 H+
    1.4.2.-
      R01685 Taurine + H2O + 2 Ferricytochrome c  Sulfoacetaldehyde + Ammonia + 2 Ferrocytochrome c + 2 H+
  1.4.3 With oxygen as acceptor
    1.4.3.1
      R00359 D-Aspartate + H2O + Oxygen  Oxaloacetate + Ammonia + Hydrogen peroxide
      R06124 alpha-Amino acid + H2O + Oxygen  2-Oxo acid + Ammonia + Hydrogen peroxide
    1.4.3.2
      R01259 L-Amino acid + H2O + Oxygen  2-Oxo acid + Ammonia + Hydrogen peroxide
      R00357 L-Aspartate + H2O + Oxygen  Oxaloacetate + Ammonia + Hydrogen peroxide
      R00648 L-Methionine + H2O + Oxygen  4-Methylthio-2-oxobutanoic acid + Ammonia + Hydrogen peroxide
      R00677 L-Tryptophan + H2O + Oxygen  Indolepyruvate + Ammonia + Hydrogen peroxide
      R00689 L-Phenylalanine + H2O + Oxygen  Phenylpyruvate + Ammonia + Hydrogen peroxide
      R00729 L-Tyrosine + H2O + Oxygen  3-(4-Hydroxyphenyl)pyruvate + Ammonia + Hydrogen peroxide
      R02197 L-Isoleucine + H2O + Oxygen  (S)-3-Methyl-2-oxopentanoic acid + Ammonia + Hydrogen peroxide
      R06124 alpha-Amino acid + H2O + Oxygen  2-Oxo acid + Ammonia + Hydrogen peroxide
    1.4.3.3
      R01340 D-Amino acid + H2O + Oxygen  2-Oxo acid + Ammonia + Hydrogen peroxide
      R00366 Glycine + H2O + Oxygen  Glyoxylate + Ammonia + Hydrogen peroxide
      R02457 D-Ornithine + H2O + Oxygen  5-Amino-2-oxopentanoic acid + Ammonia + Hydrogen peroxide
      R02894 D-Proline + Oxygen  1-Pyrroline-2-carboxylate + Hydrogen peroxide
      R02923 D-Arginine + H2O + Oxygen  5-Guanidino-2-oxopentanoate + Ammonia + Hydrogen peroxide
      R04221 cis-4-Hydroxy-D-proline + Oxygen  1-Pyrroline-4-hydroxy-2-carboxylate + Hydrogen peroxide
      R05861 D-Alanine + H2O + Oxygen  Pyruvate + Ammonia + Hydrogen peroxide
      R06124 alpha-Amino acid + H2O + Oxygen  2-Oxo acid + Ammonia + Hydrogen peroxide
      R07400 Cephalosporin C + H2O + Oxygen  (7R)-7-(5-Carboxy-5-oxopentanoyl)aminocephalosporinate + Ammonia + Hydrogen peroxide
    1.4.3.4
      R11354 RCH2NHR' + H2O + Oxygen  Aldehyde + R'NH2 + Hydrogen peroxide
      R02173 Tryptamine + H2O + Oxygen  Indole-3-acetaldehyde + Ammonia + Hydrogen peroxide
      R02382 Tyramine + H2O + Oxygen  4-Hydroxyphenylacetaldehyde + Ammonia + Hydrogen peroxide
      R02529 Aminoacetone + H2O + Oxygen  Methylglyoxal + Ammonia + Hydrogen peroxide
      R02532 L-Noradrenaline + H2O + Oxygen  3,4-Dihydroxymandelaldehyde + Ammonia + Hydrogen peroxide
      R02613 Phenethylamine + Oxygen + H2O  Phenylacetaldehyde + Ammonia + Hydrogen peroxide
      R02908 Serotonin + H2O + Oxygen  5-Hydroxyindoleacetaldehyde + Ammonia + Hydrogen peroxide
      R02919 L-Adrenaline + H2O + Oxygen  3,4-Dihydroxymandelaldehyde + Methylamine + Hydrogen peroxide
      R04025 N-Acetylputrescine + H2O + Oxygen  N4-Acetylaminobutanal + Ammonia + Hydrogen peroxide
      R04300 Dopamine + H2O + Oxygen  3,4-Dihydroxyphenylacetaldehyde + Ammonia + Hydrogen peroxide
      R04674 N-Methylhistamine + H2O + Oxygen  Methylimidazole acetaldehyde + Ammonia + Hydrogen peroxide
      R04890 3-Methoxytyramine + H2O + Oxygen  3-Methoxy-4-hydroxyphenylacetaldehyde + Hydrogen peroxide + Ammonia
      R04893 L-Normetanephrine + H2O + Oxygen  3-Methoxy-4-hydroxyphenylglycolaldehyde + Ammonia + Hydrogen peroxide
      R04894 L-Metanephrine + H2O + Oxygen  3-Methoxy-4-hydroxyphenylglycolaldehyde + Hydrogen peroxide + Methylamine
      R04907 3-Hydroxykynurenamine + Oxygen  4,8-Dihydroxyquinoline + Ammonia + Hydrogen peroxide
      R04908 5-Hydroxykynurenamine + H2O + Oxygen  4,6-Dihydroxyquinoline + Ammonia + Hydrogen peroxide + H2O
      R08346 Citalopram + Oxygen + H2O  Citalopram aldehyde + Dimethylamine + Hydrogen peroxide
      R08347 Demethylcitalopram + Oxygen + H2O  Citalopram aldehyde + Methylamine + Hydrogen peroxide
      R08348 Didemethylcitalopram + H2O + Oxygen  Citalopram aldehyde + Ammonia + Hydrogen peroxide
    1.4.3.5
      R00277 Pyridoxamine phosphate + H2O + Oxygen  Pyridoxal phosphate + Ammonia + Hydrogen peroxide
      R00278 Pyridoxine phosphate + Oxygen  Hydrogen peroxide + Pyridoxal phosphate
      R01710 Pyridoxamine + H2O + Oxygen  Pyridoxal + Ammonia + Hydrogen peroxide
      R01711 Pyridoxine + Oxygen  Pyridoxal + Hydrogen peroxide
    1.4.3.7
      R00279 D-Glutamate + H2O + Oxygen  2-Oxoglutarate + Ammonia + Hydrogen peroxide
      R06124 alpha-Amino acid + H2O + Oxygen  2-Oxo acid + Ammonia + Hydrogen peroxide
    1.4.3.8
      R01469 Ethanolamine + H2O + Oxygen  Glycolaldehyde + Ammonia + Hydrogen peroxide
    1.4.3.10
      R01151 Putrescine + Oxygen + H2O  4-Aminobutyraldehyde + Ammonia + Hydrogen peroxide
    1.4.3.11
      R00250 L-Glutamate + Oxygen + H2O  2-Oxoglutarate + Ammonia + Hydrogen peroxide
      R06124 alpha-Amino acid + H2O + Oxygen  2-Oxo acid + Ammonia + Hydrogen peroxide
    1.4.3.12
      R02233 Cyclohexylamine + Oxygen + H2O  Cyclohexanone + Hydrogen peroxide + Ammonia
    1.4.3.13
      R04239 Protein lysine + H2O + Oxygen  [Protein]-(S)-2-amino-6-oxohexanoate + Ammonia + Hydrogen peroxide
    1.4.3.14
      R00447 L-Lysine + Oxygen + H2O  6-Amino-2-oxohexanoate + Ammonia + Hydrogen peroxide
    1.4.3.15
      R00279 D-Glutamate + H2O + Oxygen  2-Oxoglutarate + Ammonia + Hydrogen peroxide
      R00359 D-Aspartate + H2O + Oxygen  Oxaloacetate + Ammonia + Hydrogen peroxide
    1.4.3.16
      R00481 L-Aspartate + Oxygen  Iminoaspartate + Hydrogen peroxide
      R00357 L-Aspartate + H2O + Oxygen  Oxaloacetate + Ammonia + Hydrogen peroxide
    1.4.3.19
      R00366 Glycine + H2O + Oxygen  Glyoxylate + Ammonia + Hydrogen peroxide
      R07463 Glycine + Oxygen  Iminoglycine + Hydrogen peroxide
      R10245 Iminoglycine + H2O  Glyoxylate + Ammonia
      R05861 D-Alanine + H2O + Oxygen  Pyruvate + Ammonia + Hydrogen peroxide
      R05862 Sarcosine + H2O + Oxygen  Glyoxylate + Methylamine + Hydrogen peroxide
      R05863 N-Ethylglycine + H2O + Oxygen  Glyoxylate + Ethylamine + Hydrogen peroxide
    1.4.3.20
      R07598 L-Lysine + Oxygen + H2O  L-2-Aminoadipate 6-semialdehyde + Hydrogen peroxide + Ammonia
    1.4.3.21
      R01853 RCH2NH2 + H2O + Oxygen  Aldehyde + Ammonia + Hydrogen peroxide
      R02382 Tyramine + H2O + Oxygen  4-Hydroxyphenylacetaldehyde + Ammonia + Hydrogen peroxide
      R02529 Aminoacetone + H2O + Oxygen  Methylglyoxal + Ammonia + Hydrogen peroxide
      R02613 Phenethylamine + Oxygen + H2O  Phenylacetaldehyde + Ammonia + Hydrogen peroxide
      R03139 1,3-Diaminopropane + Oxygen + H2O  3-Aminopropanal + Ammonia + Hydrogen peroxide
      R04027 N-Methylputrescine + Oxygen + H+  1-Methylpyrrolinium + Hydrogen peroxide + Ammonia
      R04300 Dopamine + H2O + Oxygen  3,4-Dihydroxyphenylacetaldehyde + Ammonia + Hydrogen peroxide
      R06154 Methylamine + Oxygen + H2O  Formaldehyde + Ammonia + Hydrogen peroxide
      R06740 Cadaverine + H2O + Oxygen  5-Aminopentanal + Ammonia + Hydrogen peroxide
    1.4.3.22
      R02150 Histamine + Oxygen + H2O  Imidazole-4-acetaldehyde + Ammonia + Hydrogen peroxide
      R01151 Putrescine + Oxygen + H2O  4-Aminobutyraldehyde + Ammonia + Hydrogen peroxide
      R02173 Tryptamine + H2O + Oxygen  Indole-3-acetaldehyde + Ammonia + Hydrogen peroxide
      R03139 1,3-Diaminopropane + Oxygen + H2O  3-Aminopropanal + Ammonia + Hydrogen peroxide
      R04674 N-Methylhistamine + H2O + Oxygen  Methylimidazole acetaldehyde + Ammonia + Hydrogen peroxide
      R05334 N-Methylputrescine + Oxygen + H2O  4-Methylaminobutanal + Hydrogen peroxide + Ammonia
    1.4.3.23
      R09560 7-Chloro-L-tryptophan + Oxygen  2-Imino-3-(7-chloroindol-3-yl)propanoate + Hydrogen peroxide
    1.4.3.25
      R11604 L-Arginine + H2O + Oxygen  5-Guanidino-2-oxopentanoate + Ammonia + Hydrogen peroxide
    1.4.3.26
      R12684 3-Amino-5-[(4-hydroxyphenyl)methyl]-4,4-dimethylpyrrolidin-2-one + Oxygen + H2O  5-[(4-Hydroxyphenyl)methyl]-4,4-dimethylpyrrolidine-2,3-dione + Ammonia + Hydrogen peroxide
      R12685 3-Amino-5-[(4-hydroxyphenyl)methyl]-4,4-dimethylpyrrolidin-2-one + Oxygen  5-[(4-Hydroxyphenyl)methyl]-3-imino-4,4-dimethylpyrrolidin-2-one + Hydrogen peroxide
      R12686 5-[(4-Hydroxyphenyl)methyl]-3-imino-4,4-dimethylpyrrolidin-2-one + H2O  5-[(4-Hydroxyphenyl)methyl]-4,4-dimethylpyrrolidine-2,3-dione + Ammonia
    1.4.3.27
      R13138 sym-Homospermidine + Oxygen + H+  N-(4-Aminobutylpyrrolinium) ion + Hydrogen peroxide + Ammonia
      R13139 N-(4-Aminobutylpyrrolinium) ion + Oxygen + H2O  N-(4-Oxobutylpyrrolinium) ion + Ammonia + Hydrogen peroxide
      R13140 N-(4-Oxobutylpyrrolinium) ion  1-Formylpyrrolizidine + H+
      R13141 sym-Homospermidine + 2 Oxygen + H2O  1-Formylpyrrolizidine + 2 Hydrogen peroxide + 2 Ammonia
    1.4.3.-
      R02382 Tyramine + H2O + Oxygen  4-Hydroxyphenylacetaldehyde + Ammonia + Hydrogen peroxide
      R04300 Dopamine + H2O + Oxygen  3,4-Dihydroxyphenylacetaldehyde + Ammonia + Hydrogen peroxide
      R07415 gamma-L-Glutamylputrescine + H2O + Oxygen  gamma-Glutamyl-gamma-aminobutyraldehyde + Ammonia + Hydrogen peroxide
      R11119 L-Tryptophan + Oxygen  IPA imine + Hydrogen peroxide
  1.4.4 With a disulfide as acceptor
    1.4.4.2
      R03425 Glycine + Lipoylprotein  [Protein]-S8-aminomethyldihydrolipoyllysine + CO2
  1.4.5 With a quinone or other compound as acceptor
    1.4.5.1
      R09493 D-Amino acid + H2O + Quinone  2-Oxo acid + Ammonia + Hydroquinone
      R01374 D-Phenylalanine + H2O + Quinone  Phenylpyruvate + Ammonia + Hydroquinone
  1.4.7 With an iron-sulfur protein as acceptor
    1.4.7.1
      R00021 2 L-Glutamate + 2 Oxidized ferredoxin  L-Glutamine + 2-Oxoglutarate + 2 Reduced ferredoxin + 2 H+
      R00256 L-Glutamine + H2O  L-Glutamate + Ammonia
      R10086 L-Glutamate + 2 Oxidized ferredoxin + H2O  Ammonia + 2-Oxoglutarate + 2 Reduced ferredoxin + 2 H+
  1.4.9 With a copper protein as acceptor
    1.4.9.1
      R00606 Methylamine + H2O + 2 Amicyanin  Formaldehyde + Ammonia + 2 Reduced amicyanin + 2 H+
    1.4.9.2
      R02382 Tyramine + H2O + Oxygen  4-Hydroxyphenylacetaldehyde + Ammonia + Hydrogen peroxide
      R02612 Phenethylamine + H2O + Acceptor  Phenylacetaldehyde + Ammonia + Reduced acceptor
      R04300 Dopamine + H2O + Oxygen  3,4-Dihydroxyphenylacetaldehyde + Ammonia + Hydrogen peroxide
  1.4.99 With unknown physiological acceptors
    1.4.99.2
      R07167 Taurine + H2O + Acceptor  Sulfoacetaldehyde + Ammonia + Reduced acceptor
    1.4.99.5
      R05704 Glycine + 2 Acceptor  Hydrogen cyanide + CO2 + 2 Reduced acceptor
      R00374 Glycine + 2 Acceptor  Cyanide ion + CO2 + 2 Reduced acceptor + H+
    1.4.99.6
      R11016 D-Arginine + Acceptor  Iminoarginine + Reduced acceptor
      R11017 Iminoarginine + H2O  5-Guanidino-2-oxopentanoate + Ammonia
      R11018 D-Arginine + Acceptor + H2O  5-Guanidino-2-oxopentanoate + Ammonia + Reduced acceptor
      R01342 alpha-Amino acid + H2O + Acceptor  2-Oxo acid + Ammonia + Reduced acceptor
      R07166 D-Amino acid + H2O + Acceptor  2-Oxo acid + Ammonia + Reduced acceptor
  1.4.- Acting on the CH-NH2 group of donors
    1.4.-.-
      R05585 Anthraniloyl-CoA + 2 H+  Benzoyl-CoA + Ammonia
      R06852 4-Hydroxyaniline + H2O  p-Benzoquinone + Ammonia
      R07734 o-Hydroxylaminobenzoate + 2 H+  Anthranilate + H2O
1.5 Acting on the CH-NH group of donors
  1.5.1 With NAD+ or NADP+ as acceptor
    1.5.1.1
      R01246 L-Proline + NAD+  1-Pyrroline-2-carboxylate + NADH + H+
      R01249 L-Proline + NADP+  1-Pyrroline-2-carboxylate + NADPH + H+
      R02201 L-Pipecolate + NAD+  Delta1-Piperideine-2-carboxylate + NADH + H+
      R02203 L-Pipecolate + NADP+  Delta1-Piperideine-2-carboxylate + NADPH + H+
    1.5.1.2
      R01248 L-Proline + NAD+  (S)-1-Pyrroline-5-carboxylate + NADH + H+
      R01251 L-Proline + NADP+  (S)-1-Pyrroline-5-carboxylate + NADPH + H+
      R03291 Hydroxyproline + NAD+  L-1-Pyrroline-3-hydroxy-5-carboxylate + NADH + H+
      R03293 Hydroxyproline + NADP+  L-1-Pyrroline-3-hydroxy-5-carboxylate + NADPH + H+
    1.5.1.3
      R00939 Tetrahydrofolate + NADP+  Dihydrofolate + NADPH + H+
      R00936 Tetrahydrofolate + NAD+  Dihydrofolate + NADH + H+
      R00937 Tetrahydrofolate + 2 NAD+  Folate + 2 NADH + 2 H+
      R00940 Tetrahydrofolate + 2 NADP+  Folate + 2 NADPH + 2 H+
      R02235 Dihydrofolate + NAD+  Folate + NADH + H+
      R02236 Dihydrofolate + NADP+  Folate + NADPH + H+
      R11765 Tetrahydrobiopterin + NADP+  7,8-Dihydrobiopterin + NADPH + H+
    1.5.1.5
      R01220 5,10-Methylenetetrahydrofolate + NADP+  5,10-Methenyltetrahydrofolate + NADPH
    1.5.1.6
      R00941 10-Formyltetrahydrofolate + NADP+ + H2O  Tetrahydrofolate + CO2 + NADPH + H+
    1.5.1.7
      R00715 N6-(L-1,3-Dicarboxypropyl)-L-lysine + NAD+ + H2O  L-Lysine + 2-Oxoglutarate + NADH + H+
    1.5.1.8
      R00716 N6-(L-1,3-Dicarboxypropyl)-L-lysine + NADP+ + H2O  L-Lysine + 2-Oxoglutarate + NADPH + H+
    1.5.1.9
      R02313 N6-(L-1,3-Dicarboxypropyl)-L-lysine + NAD+ + H2O  L-Glutamate + L-2-Aminoadipate 6-semialdehyde + NADH + H+
    1.5.1.10
      R02315 N6-(L-1,3-Dicarboxypropyl)-L-lysine + NADP+ + H2O  L-Glutamate + L-2-Aminoadipate 6-semialdehyde + NADPH + H+
    1.5.1.11
      R00562 Octopine + NAD+ + H2O  L-Arginine + Pyruvate + NADH + H+
    1.5.1.15
      R01218 5,10-Methylenetetrahydrofolate + NAD+  5,10-Methenyltetrahydrofolate + NADH
    1.5.1.16
      R00452 D-Lysopine + NADP+ + H2O  L-Lysine + Pyruvate + NADPH + H+
    1.5.1.17
      R00398 Alanopine + NAD+ + H2O  L-Alanine + Pyruvate + NADH + H+
    1.5.1.18
      R03614 Ephedrine + NAD+  (R)-2-Methylimino-1-phenylpropan-1-ol + NADH + H+
    1.5.1.19
      R00563 Nopaline + NADP+ + H2O  L-Arginine + 2-Oxoglutarate + NADPH + H+
    1.5.1.20
      R01224 5-Methyltetrahydrofolate + NADP+  5,10-Methylenetetrahydrofolate + NADPH + H+
      R07168 5-Methyltetrahydrofolate + NAD+  5,10-Methylenetetrahydrofolate + NADH + H+
    1.5.1.21
      R01249 L-Proline + NADP+  1-Pyrroline-2-carboxylate + NADPH + H+
      R02203 L-Pipecolate + NADP+  Delta1-Piperideine-2-carboxylate + NADPH + H+
    1.5.1.22
      R00368 N-(Carboxymethyl)-D-alanine + NAD+ + H2O  Glycine + Pyruvate + NADH + H+
    1.5.1.23
      R01683 Tauropine + NAD+ + H2O  Taurine + Pyruvate + NADH + H+
    1.5.1.24
      R00666 N5-(L-1-Carboxyethyl)-L-ornithine + NADP+ + H2O  L-Ornithine + Pyruvate + NADPH + H+
    1.5.1.25
      R04339 Thiomorpholine 3-carboxylate + NAD+  3,4-Dehydrothiomorpholine-3-carboxylate + NADH + H+
      R04340 Thiomorpholine 3-carboxylate + NADP+  3,4-Dehydrothiomorpholine-3-carboxylate + NADPH + H+
    1.5.1.26
      R00906 beta-Alanopine + NAD+ + H2O  beta-Alanine + Pyruvate + NADH + H+
    1.5.1.27
      R04695 (R)-Reticuline + NADP+  1,2-Dehydroreticuline + NADPH
    1.5.1.28
      R03732 (2S)-2-{[1-(R)-Carboxyethyl]amino}pentanoate + NAD+ + H2O  L-Norvaline + Pyruvate + NADH + H+
    1.5.1.30
      R05707 Reduced riboflavin + NADP+  Riboflavin + NADPH + H+
      R09520 FAD + NADPH + H+  FADH2 + NADP+
    1.5.1.31
      R07169 (R)-Canadine + 2 NADP+  Berberine + 2 NADPH + 2 H+
    1.5.1.32
      R05878 1,2-Dihydrovomilenine + NADP+  Vomilenine + NADPH + H+
    1.5.1.33
      R01812 Tetrahydrobiopterin + 2 NADP+  Biopterin + 2 NADPH + 2 H+
      R11765 Tetrahydrobiopterin + NADP+  7,8-Dihydrobiopterin + NADPH + H+
      R12644 7,8-Dihydrobiopterin + NADP+  Biopterin + NADPH + H+
    1.5.1.34
      R07354 Tetrahydropteridine + NAD+  Dihydropteridine + NADH + H+
      R07355 Tetrahydropteridine + NADP+  Dihydropteridine + NADPH + H+
      R01793 Dihydrobiopterin + NADH + H+  Tetrahydrobiopterin + NAD+
      R01794 Dihydrobiopterin + NADPH + H+  Tetrahydrobiopterin + NADP+
    1.5.1.36
      R09662 Reduced flavin + NAD+  Flavin + NADH + H+
      R05705 Reduced FMN + NAD+  FMN + NADH + H+
      R09748 FADH2 + NAD+  FAD + NADH + H+
      R09750 Reduced riboflavin + NAD+  Riboflavin + NADH + H+
    1.5.1.37
      R09748 FADH2 + NAD+  FAD + NADH + H+
    1.5.1.38
      R05706 Reduced FMN + NADP+  FMN + NADPH + H+
    1.5.1.39
      R05705 Reduced FMN + NAD+  FMN + NADH + H+
      R05706 Reduced FMN + NADP+  FMN + NADPH + H+
    1.5.1.40
      R09749 Reduced coenzyme F420 + NADP+  Coenzyme F420 + NADPH + H+
    1.5.1.41
      R05707 Reduced riboflavin + NADP+  Riboflavin + NADPH + H+
      R09750 Reduced riboflavin + NAD+  Riboflavin + NADH + H+
      R05705 Reduced FMN + NAD+  FMN + NADH + H+
    1.5.1.42
      R05705 Reduced FMN + NAD+  FMN + NADH + H+
    1.5.1.43
      R09079 Putrescine + L-Aspartate 4-semialdehyde + NADPH + H+  Carboxyspermidine + H2O + NADP+
      R09080 1,3-Diaminopropane + L-Aspartate 4-semialdehyde + NADPH + H+  Carboxynorspermidine + H2O + NADP+
    1.5.1.44
      R10163 Festuclavine + NAD+  6,8-Dimethyl-6,7-didehydroergoline + NADH + H+
    1.5.1.45
      R09520 FAD + NADPH + H+  FADH2 + NADP+
      R09748 FADH2 + NAD+  FAD + NADH + H+
    1.5.1.46
      R10229 Agroclavine + NADP+  6,8-Dimethyl-6,7,8,9-tetradehydroergoline + NADPH + H+
    1.5.1.47
      R03388 5,6,7,8-Tetrahydromethanopterin + NADP+  7,8-Dihydromethanopterin + H+ + NADPH
      R10332 5,6,7,8-Tetrahydromethanopterin + NAD+  7,8-Dihydromethanopterin + NADH + H+
    1.5.1.48
      R10730 (R)-2-Methylpyrrolidine + NADP+  2-Methyl-1-pyrroline + NADPH + H+
    1.5.1.49
      R01246 L-Proline + NAD+  1-Pyrroline-2-carboxylate + NADH + H+
      R01249 L-Proline + NADP+  1-Pyrroline-2-carboxylate + NADPH + H+
    1.5.1.50
      R11019 5,6,7,8-Tetrahydromonapterin + NADP+  7,8-Dihydromonapterin + NADPH + H+
    1.5.1.51
      R11655 N-[(2S)-2-Amino-2-carboxyethyl]-L-glutamate + NAD+ + H2O  2-Oxoglutarate + L-2,3-Diaminopropanoate + NADH + H+
    1.5.1.52
      R12237 Staphylopine + NADP+ + H2O  (2S)-2-Amino-4-{[(1R)-1-carboxy-2-(1H-imidazol-4-yl)ethyl]amino}butanoate + Pyruvate + NADPH + H+
    1.5.1.53
      R01224 5-Methyltetrahydrofolate + NADP+  5,10-Methylenetetrahydrofolate + NADPH + H+
    1.5.1.54
      R07168 5-Methyltetrahydrofolate + NAD+  5,10-Methylenetetrahydrofolate + NADH + H+
    1.5.1.55
      R13291 N1-[(S)-3-amino-3-carboxypropyl]agmatine + NADP+ + H2O  Agmatine + L-Aspartate 4-semialdehyde + NADPH + H+
    1.5.1.56
      R13348 17-Dehydrostemmadenine + NADP+  3,17-Didehydrostemmadenine + NADPH
    1.5.1.57
      R13333 18-Hydroxynorfluorocurarine + NADPH + H+  Wieland-Gumlich aldehyde + NADP+
    1.5.1.-
      R01937 2-Oxoadipate + Ammonia + NAD+  2-Aminomuconate + NADH + H+ + H2O
      R01938 2-Oxoadipate + Ammonia + NADP+  2-Aminomuconate + NADPH + H+ + H2O
      R05705 Reduced FMN + NAD+  FMN + NADH + H+
      R05706 Reduced FMN + NADP+  FMN + NADPH + H+
      R08059 5,10-Methylenetetrahydromethanopterin + NADP+  5,10-Methenyltetrahydromethanopterin + NADPH
      R08510 gamma-Coniceine + NADPH + H+  Coniine + NADP+
  1.5.3 With oxygen as acceptor
    1.5.3.1
      R00610 Sarcosine + H2O + Oxygen  Glycine + Formaldehyde + Hydrogen peroxide
    1.5.3.2
      R01264 N-Methyl-L-amino acid + H2O + Oxygen  L-Amino acid + Formaldehyde + Hydrogen peroxide
    1.5.3.4
      R00612 N6-Methyl-L-lysine + H2O + Oxygen  L-Lysine + Formaldehyde + Hydrogen peroxide
    1.5.3.5
      R03202 (S)-6-Hydroxynicotine + H2O + Oxygen  6-Hydroxypseudooxynicotine + Hydrogen peroxide
      R13642 (S)-6-Hydroxynicotine + Oxygen  5-(6-Hydroxypyridin-3-yl)-1-methyl-3,4-dihydro-2H-pyrrol-1-ium + Hydrogen peroxide
      R13643 5-(6-Hydroxypyridin-3-yl)-1-methyl-3,4-dihydro-2H-pyrrol-1-ium + H2O  6-Hydroxypseudooxynicotine
    1.5.3.6
      R07170 (R)-6-Hydroxynicotine + H2O + Oxygen  6-Hydroxypseudooxynicotine + Hydrogen peroxide
      R13643 5-(6-Hydroxypyridin-3-yl)-1-methyl-3,4-dihydro-2H-pyrrol-1-ium + H2O  6-Hydroxypseudooxynicotine
      R13644 (R)-6-Hydroxynicotine + Oxygen  5-(6-Hydroxypyridin-3-yl)-1-methyl-3,4-dihydro-2H-pyrrol-1-ium + Hydrogen peroxide
    1.5.3.7
      R02204 L-Pipecolate + Oxygen  (S)-2,3,4,5-Tetrahydropyridine-2-carboxylate + Hydrogen peroxide
    1.5.3.10
      R01564 N,N-Dimethylglycine + Tetrahydrofolate + Oxygen  Sarcosine + 5,10-Methylenetetrahydrofolate + Hydrogen peroxide
    1.5.3.12
      R04703 Dihydrosanguinarine + Oxygen + H+  Sanguinarine + Hydrogen peroxide
      R04706 Dihydrochelirubine + Oxygen + H+  Chelirubine + Hydrogen peroxide
      R04768 Dihydromacarpine + Oxygen + H+  Macarpine + Hydrogen peroxide
    1.5.3.13
      R03899 N1-Acetylspermine + Oxygen + H2O  Spermidine + 3-Acetamidopropanal + Hydrogen peroxide
      R09074 N1-Acetylspermidine + Oxygen + H2O  Putrescine + 3-Acetamidopropanal + Hydrogen peroxide
    1.5.3.14
      R01914 Spermidine + Oxygen + H2O  1,3-Diaminopropane + 4-Aminobutyraldehyde + Hydrogen peroxide
    1.5.3.15
      R09075 N8-Acetylspermidine + Oxygen + H2O  1,3-Diaminopropane + N4-Acetylaminobutanal + Hydrogen peroxide
    1.5.3.16
      R09076 Spermine + Oxygen + H2O  Spermidine + 3-Aminopropanal + Hydrogen peroxide
    1.5.3.17
      R03899 N1-Acetylspermine + Oxygen + H2O  Spermidine + 3-Acetamidopropanal + Hydrogen peroxide
      R09074 N1-Acetylspermidine + Oxygen + H2O  Putrescine + 3-Acetamidopropanal + Hydrogen peroxide
      R09076 Spermine + Oxygen + H2O  Spermidine + 3-Aminopropanal + Hydrogen peroxide
      R09077 Spermidine + Oxygen + H2O  Putrescine + 3-Aminopropanal + Hydrogen peroxide
    1.5.3.18
      R09495 N6-(L-1,3-Dicarboxypropyl)-L-lysine + H2O + Oxygen  L-2-Aminoadipate 6-semialdehyde + L-Glutamate + Hydrogen peroxide
    1.5.3.19
      R10102 4-Methylaminobutyrate + Oxygen + H2O  4-Aminobutanoate + Formaldehyde + Hydrogen peroxide
    1.5.3.21
      R10101 4-Methylaminobutyrate + Oxygen + H2O  Succinate semialdehyde + Methylamine + Hydrogen peroxide
    1.5.3.22
      R10602 2 Reduced coenzyme F420 + Oxygen  2 Coenzyme F420 + 2 H2O
    1.5.3.23
      R11486 2 Glyphosate + Oxygen  2 1-Aminomethylphosphonic acid + 2 Glyoxylate
    1.5.3.24
      R12967 Sarcosine + Tetrahydrofolate + Oxygen  Glycine + 5,10-Methylenetetrahydrofolate + Hydrogen peroxide
    1.5.3.25
      R13024 N-(1-Deoxy-D-fructos-1-yl)amine + Oxygen  2-[(3S,4R,5R)-3,4,5,6-Tetrahydroxy-2-oxohexylidene]amine + Hydrogen peroxide
      R13025 2-[(3S,4R,5R)-3,4,5,6-Tetrahydroxy-2-oxohexylidene]amine + H2O  D-Glucosone + Amine
      R13026 N-(1-Deoxy-D-fructos-1-yl)amine + Oxygen + H2O  D-Glucosone + Amine + Hydrogen peroxide
    1.5.3.26
      R13027 N-(1-Deoxy-D-fructos-1-yl)amine + Oxygen + H2O  (1-Deoxy-D-fructos-1-yl)amine + Aldehyde + Hydrogen peroxide
    1.5.3.27
      R13384 N-Monomethyl-2-aminoethylphosphonate + Oxygen + H2O  Phosphonoacetaldehyde + Methylamine + Hydrogen peroxide
      R13389 2-Aminoethylphosphonate + Oxygen + H2O  Phosphonoacetaldehyde + Ammonia + Hydrogen peroxide
    1.5.3.-
      R08702 tRNA containing 5-carboxymethylaminomethyl-2-thiouridine + Oxygen + H2O  tRNA containing 5-(aminomethyl)-2-thiouridine + Glyoxylate + Hydrogen peroxide
      R12420 Fumiquinazoline A + Oxygen  Fumiquinazoline C + Hydrogen peroxide
  1.5.4 With a disulfide as acceptor
    1.5.4.1
      R03984 Pyrimidodiazepine + Glutathione disulfide + H2O  6-Pyruvoyltetrahydropterin + 2 Glutathione
  1.5.5 With a quinone or similar compound as acceptor
    1.5.5.1
      R04433 Reduced electron-transferring flavoprotein + Ubiquinone  Electron-transferring flavoprotein + Ubiquinol
    1.5.5.2
      R01253 L-Proline + Quinone  (S)-1-Pyrroline-5-carboxylate + Hydroquinone
    1.5.5.3
      R03295 Hydroxyproline + Quinone  L-1-Pyrroline-3-hydroxy-5-carboxylate + Hydroquinone
  1.5.7 With an iron-sulfur protein as acceptor
    1.5.7.1
      R01217 5,10-Methylenetetrahydrofolate + 2 Reduced ferredoxin + 2 H+  5-Methyltetrahydrofolate + 2 Oxidized ferredoxin
    1.5.7.2
      R10603 Reduced coenzyme F420 + 2 Oxidized ferredoxin  Coenzyme F420 + 2 Reduced ferredoxin + 2 H+
    1.5.7.3
      R13028 N,N-Dimethylglycine + 2 Oxidized ferredoxin + H2O  Sarcosine + Formaldehyde + 2 Reduced ferredoxin + 2 H+
      R13029 Sarcosine + 2 Oxidized ferredoxin + H2O  Glycine + Formaldehyde + 2 Reduced ferredoxin + 2 H+
  1.5.8 With a flavin or flavoprotein as acceptor
    1.5.8.1
      R01588 Dimethylamine + H2O + Electron-transferring flavoprotein  Methylamine + Formaldehyde + Reduced electron-transferring flavoprotein
    1.5.8.2
      R02511 Trimethylamine + H2O + Electron-transferring flavoprotein  Dimethylamine + Formaldehyde + Reduced electron-transferring flavoprotein
    1.5.8.3
      R00611 Sarcosine + Tetrahydrofolate + Electron-transferring flavoprotein  Glycine + 5,10-Methylenetetrahydrofolate + Reduced electron-transferring flavoprotein
    1.5.8.4
      R01565 N,N-Dimethylglycine + Tetrahydrofolate + Electron-transferring flavoprotein  Sarcosine + 5,10-Methylenetetrahydrofolate + Reduced electron-transferring flavoprotein
  1.5.98 With other, known, physiological acceptors
    1.5.98.1
      R04456 5,10-Methylenetetrahydromethanopterin + Coenzyme F420 + H+  5,10-Methenyltetrahydromethanopterin + Reduced coenzyme F420
    1.5.98.2
      R04464 5,10-Methylenetetrahydromethanopterin + Reduced coenzyme F420  5-Methyl-5,6,7,8-tetrahydromethanopterin + Coenzyme F420
    1.5.98.3
      R11874 Reduced coenzyme F420 + Methanophenazine  Coenzyme F420 + Dihydromethanophenazine
  1.5.99 With unknown physiological acceptors
    1.5.99.3
      R02206 L-Pipecolate + Acceptor  (S)-2,3,4,5-Tetrahydropyridine-2-carboxylate + Reduced acceptor
      R02205 L-Pipecolate + FAD  FADH2 + (S)-2,3,4,5-Tetrahydropyridine-2-carboxylate
    1.5.99.4
      R02860 Nicotine + Acceptor + H2O  (S)-6-Hydroxynicotine + Reduced acceptor
      R07946 (R)-Nicotine + Acceptor + H2O  (R)-6-Hydroxynicotine + Reduced acceptor
    1.5.99.5
      R00609 N-Methyl-L-glutamate + Acceptor + H2O  L-Glutamate + Formaldehyde + Reduced acceptor
    1.5.99.6
      R01915 Spermidine + Acceptor + H2O  1,3-Diaminopropane + 4-Aminobutyraldehyde + Reduced acceptor
      R01914 Spermidine + Oxygen + H2O  1,3-Diaminopropane + 4-Aminobutyraldehyde + Hydrogen peroxide
    1.5.99.12
      R05708 N6-(Delta2-Isopentenyl)-adenine + H2O + Acceptor  Adenine + 3-Methyl-2-butenal + Reduced acceptor
    1.5.99.13
      R09496 D-Proline + Acceptor  1-Pyrroline-2-carboxylate + Reduced acceptor
    1.5.99.14
      R07514 6-Hydroxypseudooxynicotine + Acceptor + H2O  2,6-Dihydroxypseudooxynicotine + Reduced acceptor
    1.5.99.15
      R10802 5,6,7,8-Tetrahydromethanopterin + Acceptor  7,8-Dihydromethanopterin + Reduced acceptor
    1.5.99.16
      R13438 N-Monomethyl-2-aminoethylphosphonate + Acceptor + H2O  Phosphonoacetaldehyde + Methylamine + Reduced acceptor
    1.5.99.-
      R11179 3-Succinoylpyridine + H2O + Acceptor  6-Hydroxy-3-succinoylpyridine + Reduced acceptor
      R11428 cis-4-Hydroxy-D-proline + Acceptor  1-Pyrroline-4-hydroxy-2-carboxylate + Reduced acceptor
  1.5.- Acting on the CH-NH group of donors
    1.5.-.-
      R08486 Harmaline  Tetrahydroharmine
      R10507 L-Proline + FAD  (S)-1-Pyrroline-5-carboxylate + FADH2
1.6 Acting on NADH or NADPH
  1.6.1 With NAD+ or NADP+ as acceptor
    1.6.1.1
      R00112 NADPH + NAD+  NADP+ + NADH
    1.6.1.3
      R00112 NADPH + NAD+  NADP+ + NADH
  1.6.2 With a heme protein as acceptor
    1.6.2.2
      R00100 NADH + 2 Ferricytochrome b5  NAD+ + 2 Ferrocytochrome b5 + H+
    1.6.2.4
      R00106 NADPH + 2 Ferricytochrome  NADP+ + 2 Ferrocytochrome + H+
      R05102 Cytochrome P-450 oxidized form + NADPH  Cytochrome P-450 reduced form + NADP+ + H+
      R08539 NADPH + 2 Ferricytochrome b5  NADP+ + 2 Ferrocytochrome b5
      R08551 [Oxidized NADPH---hemoprotein reductase] + NADPH + H+  [Reduced NADPH---hemoprotein reductase] + NADP+
    1.6.2.5
      R00108 NADPH + 2 Ferricytochrome c2  NADP+ + 2 Ferrocytochrome c2 + H+
    1.6.2.6
      R00101 NADH + 2 Ferrileghemoglobin  NAD+ + 2 Ferroleghemoglobin + H+
      R00109 NADPH + 2 Ferrileghemoglobin  NADP+ + 2 Ferroleghemoglobin + H+
  1.6.3 With oxygen as acceptor
    1.6.3.1
      R07171 NADH + H+ + Oxygen  NAD+ + Hydrogen peroxide
      R07172 NADPH + H+ + Oxygen  NADP+ + Hydrogen peroxide
    1.6.3.2
      R10517 2 NADH + 2 H+ + Oxygen  2 NAD+ + 2 H2O
      R10518 2 NADPH + 2 H+ + Oxygen  2 NADP+ + 2 H2O
    1.6.3.3
      R07171 NADH + H+ + Oxygen  NAD+ + Hydrogen peroxide
    1.6.3.4
      R10517 2 NADH + 2 H+ + Oxygen  2 NAD+ + 2 H2O
    1.6.3.5
      R11504 1,2-Dihydro-beta-NAD + H+ + Oxygen  NAD+ + Hydrogen peroxide
      R11505 1,6-Dihydro-beta-NAD + H+ + Oxygen  NAD+ + Hydrogen peroxide
      R10635 alpha-NADH + H+ + Oxygen  NAD+ + Hydrogen peroxide
      R10636 alpha-NADPH + H+ + Oxygen  NADP+ + Hydrogen peroxide
  1.6.5 With a quinone or similar compound as acceptor
    1.6.5.2
      R07358 NADH + H+ + Quinone  NAD+ + Hydroquinone
      R07359 NADPH + H+ + Quinone  NADP+ + Hydroquinone
      R02964 Menaquinone + H+ + NADH  Menaquinol + NAD+
      R03643 Vitamin K + NADH + H+  Reduced Vitamin K + NAD+
      R03816 Phylloquinone + NADH + H+  Phylloquinol + NAD+
    1.6.5.4
      R00095 NAD+ + 2 Ascorbate  NADH + 2 Monodehydroascorbate + H+
    1.6.5.5
      R02364 2 Quinone + NADPH + H+  2 Semiquinone + NADP+
    1.6.5.6
      R05244 p-Benzoquinone + NADPH + H+  Hydroquinone + NADP+
    1.6.5.7
      R05399 2-Hydroxy-1,4-benzoquinone + NADH + H+  Benzene-1,2,4-triol + NAD+
    1.6.5.9
      R07358 NADH + H+ + Quinone  NAD+ + Hydroquinone
      R02163 Ubiquinol + NAD+  Ubiquinone + NADH + H+
    1.6.5.10
      R07359 NADPH + H+ + Quinone  NADP+ + Hydroquinone
    1.6.5.12
      R11061 2-Phytyl-1,4-naphthoquinone + NADPH + H+  Demethylphylloquinol + NADP+
    1.6.5.-
      R09219 Pyrene-4,5-dione + NADH + H+  4,5-Dihydroxypyrene + NAD+
  1.6.99 With unknown physiological acceptors
    1.6.99.1
      R00282 Acceptor + NADPH + H+  Reduced acceptor + NADP+
  1.6.- Acting on NADH or NADPH
    1.6.-.-
      R09218 Pyrene-4,5-dione  Phenanthrene-4,5-dicarboxylate
1.7 Acting on other nitrogenous compounds as donors
  1.7.1 With NAD+ or NADP+ as acceptor
    1.7.1.1
      R00794 Nitrite + NAD+ + H2O  Nitrate + NADH + H+
    1.7.1.2
      R00794 Nitrite + NAD+ + H2O  Nitrate + NADH + H+
      R00796 Nitrite + NADP+ + H2O  Nitrate + NADPH + H+
    1.7.1.3
      R00796 Nitrite + NADP+ + H2O  Nitrate + NADPH + H+
    1.7.1.4
      R00787 Ammonia + 3 NAD+ + 2 H2O  Nitrite + 3 NADH + 3 H+
      R00789 Ammonia + 3 NADP+ + 2 H2O  Nitrite + 3 NADPH + 3 H+
    1.7.1.5
      R00023 2 Hydroxylamine + 2 NAD+  Hyponitrite + 2 NADH + 2 H+
    1.7.1.6
      R05711 N,N-Dimethyl-1,4-phenylenediamine + Aniline + 2 NADP+  para-(Dimethylamino)azobenzene + 2 NADPH + 2 H+
    1.7.1.7
      R01134 IMP + Ammonia + NADP+  GMP + NADPH + H+
    1.7.1.9
      R04228 4-Nitroquinoline N-oxide + 2 NADH + 2 H+  4-Hydroxyaminoquinoline N-oxide + 2 NAD+ + H2O
      R04229 4-Nitroquinoline N-oxide + 2 NADPH + 2 H+  4-Hydroxyaminoquinoline N-oxide + 2 NADP+ + H2O
    1.7.1.10
      R00143 Ammonia + NAD+ + H2O  Hydroxylamine + NADH + H+
    1.7.1.11
      R04303 para-(Dimethylamino)azobenzene + NADP+ + H2O  4-(Dimethylamino)phenylazoxybenzene + NADPH + H+
    1.7.1.12
      R04046 2-Acetamidofluorene + NAD+ + H2O  N-Hydroxy-2-acetamidofluorene + NADH + H+
      R04047 2-Acetamidofluorene + NADP+ + H2O  N-Hydroxy-2-acetamidofluorene + NADPH + H+
    1.7.1.13
      R07605 7-Aminomethyl-7-carbaguanine + 2 NADP+  7-Cyano-7-carbaguanine + 2 NADPH + 2 H+
    1.7.1.14
      R02492 2 Nitric oxide + NADH + H+  Nitrous oxide + NAD+ + H2O
      R09446 2 Nitric oxide + NADPH + H+  Nitrous oxide + NADP+ + H2O
      R09808 Nitric oxide + Azide  Nitrous oxide + Nitrogen
      R09809 Nitric oxide + Ammonia  Nitrous oxide + H2O
    1.7.1.15
      R00787 Ammonia + 3 NAD+ + 2 H2O  Nitrite + 3 NADH + 3 H+
    1.7.1.16
      R05400 Nitrosobenzene + NADPH + H+  Hydroxylaminobenzene + NADP+
      R05401 Nitrobenzene + NADPH + H+  Nitrosobenzene + NADP+ + H2O
      R11744 Hydroxylaminobenzene + 2 NADP+ + H2O  Nitrobenzene + 2 NADPH + 2 H+
    1.7.1.17
      R12035 Anthranilate + N,N-Dimethyl-1,4-phenylenediamine + 2 NAD+  Methyl red + 2 NADH + 2 H+
    1.7.1.-
      R05277 4-Aminobenzenesulfonate + 4-Aminobenzoate  4-Carboxy-4'-sulfoazobenzene + 4 H+

This hierarchy is Enzymatic Reactions.
KEGG BRITE hierarchy br08201
